D-Glucurono-6,2-lactone
KEGG compound C03387

## Properties
  Formula: C6H8O6
  Exact mass: 176.0321
  Mol weight: 176.1241

## Reactions
  D-Glucurono-6,2-lactone + H2O <=> D-Glucuronate (R01484, EC 3.1.1.19)

## Cross-references
  PubChem: 6220
  ChEBI: 17039
  NIKKAJI: J849.803B
